Possible Homo sapiens genes, matched automatically to the figure's text: SMO, SUFU, APC, CTNNB1, MYC

Caption: Developmental signaling pathways. (A-E) Schematic depiction of five major pathways that mediate cell-cell communication during embryogenesis: Hh, Wnt, TGFβ, FGF, or Notch signaling. Ligands, receptors, downstream effectors or regulators, and transcription factors for each pathway are shown.
Paper: Chemical Technologies for Probing Embryonic Development. Ilya A. Shestopalov, et al. Chem Soc Rev. ;37(7):1294-1307. PMC2531163, S3
Pathway figure: Developmental signaling pathways
